EC 2.7.1.185: mevalonate 3-kinase (BRENDA)
Reaction: ATP + (R)-mevalonate = ADP + (R)-3-phosphomevalonate
Class: Transferases > Transferring phosphorus-containing groups > Phosphotransferases with an alcohol group as acceptor
Synonyms: ATP:(R)-MVA 3-phosphotransferase, M3K, mevalonate 3-kinase, mevalonate-3-kinase, More, PtM3K, PTO1356, Ta1305, TacM3K
BRENDA pathways: mevalonate metabolism
MetaCyc pathways: mevalonate pathway III (Thermoplasma)

Protein:
- i.e. Sulfolobus solfataricus; Saccharolobus solfataricus, Saccharolobus solfataricus ATCC 35092, Saccharolobus solfataricus DSM 1617, Saccharolobus solfataricus JCM 11322, Saccharolobus solfataricus P2 [Motoyama 2017]
- PTO1356 (Q6KZB1); Picrophilus torridus, Picrophilus torridus DSM 9790, Picrophilus torridus ATCC 700027, Picrophilus torridus JCM 10055, Picrophilus torridus NBRC 100828 [Rossoni 2015, Oki 2019]
- Ta1305 (Q9HIN1); Thermoplasma acidophilum, Thermoplasma acidophilum AMRC-C165, Thermoplasma acidophilum ATCC 25905, Thermoplasma acidophilum JCM 9062, Thermoplasma acidophilum NBRC 15155 [Vinokur 2014, Azami 2014, Vinokur 2015, Motoyama 2019]

Reaction and mechanism:
- ATP + (R)-mevalonate = ADP + (R)-3-phosphomevalonate (catalytic mechanism of this rare type of decarboxylase, the enzyme is bifunctional showing the reactions of diphosphomevalonate decarboxylase (EC 4.1.1.33) and mevalonate 3-kinase (EC 2.7.1.185), overview); Saccharolobus solfataricus [Motoyama 2017]

Natural substrates and products:
- ATP + (R)-mevalonate -> ADP + (R)-3-phosphomevalonate; Thermoplasma acidophilum, Thermoplasma acidophilum JCM 9062, Thermoplasma acidophilum AMRC-C165, Thermoplasma acidophilum ATCC 25905, Thermoplasma acidophilum NBRC 15155, Saccharolobus solfataricus, Saccharolobus solfataricus P2, Saccharolobus solfataricus JCM 11322, Saccharolobus solfataricus ATCC 35092, Saccharolobus solfataricus DSM 1617, Picrophilus torridus, Picrophilus torridus ATCC 700027, Picrophilus torridus NBRC 100828, Picrophilus torridus DSM 9790, Picrophilus torridus JCM 10055 [Vinokur 2015, Motoyama 2019, Motoyama 2017, Oki 2019]
- ATP + (R)-mevalonate -> ADP + (R)-3-phosphomevalonate (key enzyme of the Thermoplasma acidophilum-type mevalonate pathway); Picrophilus torridus, Picrophilus torridus DSM 9790 [Rossoni 2015]
- ATP + (R)-mevalonate -> ADP + (R)-3-phosphomevalonate (mevalonate-3-kinase and mevalonate-3-phosphate-5-kinase act sequentially in a putative alternate mevalonate pathway in Thermoplasma acidophilum); Thermoplasma acidophilum [Vinokur 2014]
- ATP + (R)-mevalonate -> ADP + (R)-3-phosphomevalonate (the enzyme is part of a putative alternate mevalonate pathway in Thermoplasma acidophilum); Thermoplasma acidophilum [Azami 2014]

Substrates and products:
- NMR analysis of the product; Saccharolobus solfataricus, Saccharolobus solfataricus P2, Saccharolobus solfataricus JCM 11322, Saccharolobus solfataricus ATCC 35092, Saccharolobus solfataricus DSM 1617 [Motoyama 2017]
- a first reaction strategy is the activaion of (R)-2,3-dihydroxyisovalerate (DHIV) to 3-phospho-DHIV using M3K followed by dehydration by PpManR, StPutD or other sugar acid dehydratases. A second strategy is to use M3K and/or mevalonate decarboxylase (MVD) to convert DHIV to isobutyraldehyde, which can be an alternative pathway for isobutanol biosynthesis; Picrophilus torridus, Picrophilus torridus ATCC 700027, Picrophilus torridus NBRC 100828, Picrophilus torridus DSM 9790, Picrophilus torridus JCM 10055 [Oki 2019]
- substrate specificity, overview; Thermoplasma acidophilum, Thermoplasma acidophilum JCM 9062, Thermoplasma acidophilum AMRC-C165, Thermoplasma acidophilum ATCC 25905, Thermoplasma acidophilum NBRC 15155 [Motoyama 2019]
- ATP + (R)-2,3-dihydroxyisovalerate -> ADP + (R)-2-hydroxy-3-phosphoisovalerate (the Picrophilus torridus mevalonate-3-kinase (M3K) exhibits adenosine triphosphate (ATP) hydrolysis activity when mixed with (R)-2,3-dihydroxyisovalerate (DHIV), indicating phosphorylation activity towards DHIV); Picrophilus torridus, Picrophilus torridus ATCC 700027, Picrophilus torridus NBRC 100828, Picrophilus torridus DSM 9790, Picrophilus torridus JCM 10055 [Oki 2019]
- ATP + (R)-mevalonate -> ADP + (R)-3-phosphomevalonate; Thermoplasma acidophilum, Picrophilus torridus, Picrophilus torridus DSM 9790 [Vinokur 2014, Azami 2014, Rossoni 2015]
- ATP + 3-hydroxyisovalerate -> ADP + phosphate + isobutene + CO2 (the potential of the enzyme in isobutene formation is due to the conversion of 3-hydroxyisovalerate to an unstable 3-phosphate intermediate that undergoes consequent spontaneous decarboxylation to form isobutene); Picrophilus torridus, Picrophilus torridus DSM 9790 [Rossoni 2015]

Metals and ions:
- Mg2+ (required); Picrophilus torridus [Oki 2019]

KM:
- 0.023 mM for ATP (pH 7.5, 30°C); Picrophilus torridus [Rossoni 2015]
- 0.097 mM for (R)-mevalonate (pH 8.5, 55°C); Thermoplasma acidophilum [Vinokur 2014]
- 0.13 mM for (R)-mevalonate (pH 8.5, 55°C, wild-type enzyme); Thermoplasma acidophilum [Vinokur 2015]
- 0.131 mM for (R)-mevalonate (pH 7.5, 30°C); Picrophilus torridus [Rossoni 2015]
- 0.27 mM for (R)-mevalonate (pH 8.5, 55°C, mutant enzyme S105A); Thermoplasma acidophilum [Vinokur 2015]
- 0.59 mM for (R)-mevalonate (pH 8.5, 55°C, mutant enzyme T275A); Thermoplasma acidophilum [Vinokur 2015]
- 1.68 mM for (R)-mevalonate (pH 8.5, 55°C, mutant enzyme R185K); Thermoplasma acidophilum [Vinokur 2015]
- 3.1 mM for (R)-mevalonate (pH 8.5, 55°C, mutant enzyme L18A); Thermoplasma acidophilum [Vinokur 2015]

kcat:
- 0.31 s-1 for (R)-mevalonate (pH 8.5, 55°C, mutant enzyme R185K); Thermoplasma acidophilum [Vinokur 2015]
- 1.16 s-1 for (R)-mevalonate (pH 8.5, 55°C, mutant enzyme S105A); Thermoplasma acidophilum [Vinokur 2015]
- 1.9 s-1 for (R)-mevalonate (pH 7.5, 30°C); Picrophilus torridus [Rossoni 2015]
- 5 s-1 for (R)-mevalonate (pH 8.5, 55°C); Thermoplasma acidophilum [Vinokur 2014]
- 5.1 s-1 for (R)-mevalonate (pH 8.5, 55°C, mutant enzyme L18A); Thermoplasma acidophilum [Vinokur 2015]
- 5.3 s-1 for (R)-mevalonate (pH 8.5, 55°C, wild-type enzyme); Thermoplasma acidophilum [Vinokur 2015]
- 5.8 s-1 for (R)-mevalonate (pH 8.5, 55°C, mutant enzyme T275A); Thermoplasma acidophilum [Vinokur 2015]

kcat/KM:
- 0.19 mM-1 s-1 for (R)-mevalonate (pH 8.5, 55°C, mutant enzyme R185K); Thermoplasma acidophilum [Vinokur 2015]
- 1.7 mM-1 s-1 for (R)-mevalonate (pH 8.5, 55°C, mutant enzyme L18A); Thermoplasma acidophilum [Vinokur 2015]
- 10 mM-1 s-1 for (R)-mevalonate (pH 8.5, 55°C, mutant enzyme T275A); Thermoplasma acidophilum [Vinokur 2015]
- 15 mM-1 s-1 for (R)-mevalonate (pH 7.5, 30°C); Picrophilus torridus [Rossoni 2015]
- 39 mM-1 s-1 for (R)-mevalonate (pH 8.5, 55°C, wild-type enzyme); Thermoplasma acidophilum [Vinokur 2015]
- 4 mM-1 s-1 for (R)-mevalonate (pH 8.5, 55°C, mutant enzyme S105A); Thermoplasma acidophilum [Vinokur 2015]
- 51.5 mM-1 s-1 for (R)-mevalonate (pH 8.5, 55°C); Thermoplasma acidophilum [Vinokur 2014]

Function:
- comparison between the substrate-complex crystal structure of TacM3K (PDB ID 4RKS) and that of Sulfolobus solfataricus DMD (SsoDMD, PDB ID 5GMD) revealing interesting differences in the structures of the active sites. The steric hindrance introduced by Glu140 seems responsible for excluding larger substrates, such as MVA 5-phosphate and MVA 5-diphosphate, from the active site of TacM3K; Thermoplasma acidophilum [Motoyama 2019]
- the conserved aspartate residue, Asp281, shows inability for proton abstraction. Substrate-complex structures of DMD (EC 4.1.1.33) and M3K, overview; Saccharolobus solfataricus [Motoyama 2017]
- evolution (mevalonate 3-kinase is an enzyme involved in the modified mevalonate pathway specific to limited species of thermophilic archaea); Thermoplasma acidophilum [Motoyama 2019]
- malfunction (site-directed mutagenesis on Asp281 creates mutants that only show diphosphomevalonate 3-kinase activity, demonstrating that the residue is required in the process of phosphate elimination/decarboxylation, rather than in the preceding phosphorylation step); Saccharolobus solfataricus [Motoyama 2017]
- metabolism (key enzyme of the Thermoplasma acidophilum-type mevalonate pathway); Picrophilus torridus [Rossoni 2015]
- metabolism (mevalonate 3-kinase plays a key role in a recently discovered modified mevalonate pathway specific to thermophilic archaea of the order Thermoplasmatales, pathway overview. In the pathway called modified MVA pathway II, mevalonate (MVA) is phosphorylated at the 3-hydroxyl group to yield 3-phosphomevalonate (MVA-3-P) by the action of mevalonate 3-kinase (M3K) rather than at the 5-hydroxyl group as in the reaction of MVK (EC 2.7.4.2). M3K is also homologous to diphosphomevalonate decarboxylase (DMD, EC 4.1.1.33). After the formation of MVA-3-P, another kinase, MVA-3-P 5-kinase (M3P5K), catalyzes its 5-phosphorylation, and a subsequent decarboxylation is catalyzed by another DMD homologue, 3,5-bisphosphomevalonate decarboxylase (BMD), to give isopentenyl phosphate (IP). IP is then phosphorylated by isopentenyl phosphate kinase (IPK) to yield isopentenyl diphosphate (IPP). The M3K enzyme is homologous to diphosphomevalonate decarboxylase, which is involved in the widely distributed classical mevalonate pathway, and to phosphomevalonate decarboxylase, which is possessed by halophilic archaea and some Chloroflexi bacteria. Neither wild-type TacM3K nor any mutants show reactivity toward MVA 5-diphosphate); Thermoplasma acidophilum [Motoyama 2019]
- physiological function (mevalonate 3-kinase catalyzes the ATP-dependent 3-phosphorylation of mevalonate but does not catalyze the subsequent decarboxylation as related decarboxylases do); Thermoplasma acidophilum [Motoyama 2019]
- physiological function (mevalonate-3-kinase and mevalonate-3-phosphate-5-kinase act sequentially in a putative alternate mevalonate pathway in Thermoplasma acidophilum); Thermoplasma acidophilum [Vinokur 2014]
- physiological function (the biosynthesis of isopentenyl diphosphate, a fundamental precursor for isoprenoids, via the mevalonate pathway is completed by diphosphomevalonate decarboxylase. This enzyme catalyzes the formation of isopentenyl diphosphate through the ATP-dependent phosphorylation of the 3-hydroxyl group of (R)-5-diphosphomevalonate followed by decarboxylation coupled with the elimination of the 3-phosphate group. Involvement of a long predicted intermediate, (R)-3-phospho-5-diphosphomevalonate, in the reaction of the enzyme); Saccharolobus solfataricus [Motoyama 2017]
- physiological function (the enzyme is part of a putative alternate mevalonate pathway in Thermoplasma acidophilum); Thermoplasma acidophilum [Azami 2014]
- physiological function (the enzyme is specialized as a mevalonate 3-kinase catalyzing the first step of the mevalonate decarboxylation (MVD) reaction); Picrophilus torridus [Oki 2019]

Variants:
- substrate-interacting glutamate residue E140 of Thermoplasma acidophilum mevalonate 3-kinase is replaced by smaller amino acids, including its counterparts in diphosphomevalonate decarboxylase and phosphomevalonate decarboxylase, with the aim of altering substrate specificity. These single amino acid mutations results in the conversion of mevalonate 3-kinase into 5-phosphomevalonate 3-kinase, which can synthesize 3,5-bisphosphomevalonate from 5-phosphomevalonate. The mutants catalyzing the hitherto undiscovered reaction enables the construction of an artificial mevalonate pathway in Escherichia coli cells, as is demonstrated by the accumulation of lycopene, a red carotenoid pigment. Neither wild-type TacM3K nor any mutants show reactivity toward MVA 5-diphosphate. Alternative MVA pathway II overview. Constructed plasmids and strains, overview; Thermoplasma acidophilum [Motoyama 2019]
- D281A (site-directed mutagenesis, the mutant only shows reduced diphosphomevalonate 3-kinase activity compared to wild-type, but is inactive in the process of phosphate elimination/decarboxylation); Saccharolobus solfataricus [Motoyama 2017]
- D281N (site-directed mutagenesis, the mutant only shows reduced diphosphomevalonate 3-kinase activity compared to wild-type, but is inactive in the process of phosphate elimination/decarboxylation); Saccharolobus solfataricus [Motoyama 2017]
- D281T (site-directed mutagenesis, the mutant only shows reduced diphosphomevalonate 3-kinase activity compared to wild-type, but is inactive in the process of phosphate elimination/decarboxylation); Saccharolobus solfataricus [Motoyama 2017]
- D281V (site-directed mutagenesis, the mutant only shows reduced diphosphomevalonate 3-kinase activity compared to wild-type, but is inactive in the process of phosphate elimination/decarboxylation); Saccharolobus solfataricus [Motoyama 2017]
- E140A (site-directed mutagenesis, inactive mutant); Thermoplasma acidophilum [Motoyama 2019]
- E140G (site-directed mutagenesis, the mutation results in the conversion of mevalonate 3-kinase into 5-phosphomevalonate 3-kinase, which can synthesize 3,5-bisphosphomevalonate from 5-phosphomevalonate); Thermoplasma acidophilum [Motoyama 2019]
- E140S (site-directed mutagenesis, the mutation results in the conversion of mevalonate 3-kinase into 5-phosphomevalonate 3-kinase, which can synthesize 3,5-bisphosphomevalonate from 5-phosphomevalonate); Thermoplasma acidophilum [Motoyama 2019]
- L18A (kcat/KM for (R)-mevalonate is 4.4% compared to the wild-type value); Thermoplasma acidophilum [Vinokur 2015]
- R185A (mutation results in no detectable activity); Thermoplasma acidophilum [Vinokur 2015]
- R185K (kcat/KM for (R)-mevalonate is 0.5% compared to the wild-type value); Thermoplasma acidophilum [Vinokur 2015]
- S105A (kcat/KM for (R)-mevalonate is 10.3% compared to the wild-type value); Thermoplasma acidophilum [Vinokur 2015]
- T275A (kcat/KM for (R)-mevalonate is 25.6% compared to the wild-type value); Thermoplasma acidophilum [Vinokur 2015]

Subunits:
- dimer (the monomeric and dimeric forms have equal activity under optimal conditions); Thermoplasma acidophilum [Vinokur 2015]
- monomer (the monomeric and dimeric forms have equal activity under optimal conditions); Thermoplasma acidophilum [Vinokur 2015]

pH optimum:
- 7.5 (assay at); Picrophilus torridus [Oki 2019]
- 8.5; Thermoplasma acidophilum [Vinokur 2014]
- 8.5 (the monomeric and dimeric forms have equal activity under optimal conditions); Thermoplasma acidophilum [Vinokur 2015]

pH range:
- 7-9.5 (pH 7.0: about 75% of maximal activity, pH 9.5: about 85% of maximal activity); Thermoplasma acidophilum [Vinokur 2014]

Temperature optimum:
- 30 °C (assay at); Picrophilus torridus [Oki 2019]
- 55 °C; Thermoplasma acidophilum [Vinokur 2014]
- 55 °C (the monomeric and dimeric forms have equal activity under optimal conditions); Thermoplasma acidophilum [Vinokur 2015]

Temperature range:
- 40-60 °C (40°C: about 55% of maximal activity, 60°C: about 95% of maximal activity); Thermoplasma acidophilum [Vinokur 2014]

Thermal stability:
- 60 °C (1 h, enzyme retains more than 95% of its activity); Thermoplasma acidophilum [Vinokur 2014]
- 70 °C (1 h, about 75% loss of activity); Thermoplasma acidophilum [Vinokur 2014]
- 75 °C (1 h, complete loss of activity); Thermoplasma acidophilum [Vinokur 2014]

Crystal structure:
- analysis of the substrate-complex crystal structure of TacM3K (PDB ID 4RKS); Thermoplasma acidophilum [Motoyama 2019]
- hanging drop method, crystal structure of mevalonate-3-kinase in the apo form, and with bound substrates is determined and compared to mevalonate diphosphate decarboxylase structures. The crystal structure of mevalonate-3-kinase provides insight into the mechanism of mevalonate diphosphate decarboxylase. Despite sharing nearly identical overall folds, important active site differences are identified. Glu140 in the center of the mevalonate-3-kinase active site is responsible for binding mevalonate while excluding mevalonate 5-diphosphate, Arg185/Ser105 catalyze phosphate transfer, and an invariant Asp/Lys pair previously thought to be responsible for phosphorylation in mevalonate diphosphate decarboxylase, is missing in mevalonate-3-kinase and replaced by non-essential Thr275/Leu18. A model is proposed in which mevalonate-3-kinase and mevalonate diphosphate decarboxylase both phosphorylate by stabilizing a phosphotransfer transition state (mevalonate-3-kinase via Arg185/Ser105, mevalonate diphosphate decarboxylase via Lys188), suggesting the invariant Asp/Lys pair unique to mevalonate diphosphate decarboxylase may be critical for the decarboxylation step rather than phosphorylation; Thermoplasma acidophilum [Vinokur 2015]
- purified enzyme in complex with (R)-5-diphosphomevalonate and adenosine 5'-O-(3-thio)triphosphate or with (R)-5-diphosphomevalonate and ADP, X-ray diffraction structure determination and analysis at 1.5-1.7 A resolution; Saccharolobus solfataricus [Motoyama 2017]

Cloning:
- expression in Escherichia coli; Thermoplasma acidophilum, Picrophilus torridus [Vinokur 2014, Rossoni 2015, Vinokur 2015]
- gene Ta1305, the pBAD-TacM plasmid series contains the genes of M3K, M3P5K, BMD, and IPK for the expression of part of modified MVA pathway II. Although the M3K, M3P5K, and IPK genes are derived from Thermoplasma acidophilum, various BMD genes have been utilized for plasmid construction. Recombinant expression of His-tagged enzyme in Escherichia coli strain BL21; Thermoplasma acidophilum [Motoyama 2019]
- recombinant expression of the PtM3K gene under a J23105 promoter; Picrophilus torridus [Oki 2019]

Purification:
- recombinant His-tagged enzyme from Escherichia coli strain BL21 by nickel affinity chromatography; Thermoplasma acidophilum [Motoyama 2019]

Application:
- synthesis (isobutene production rates are 507 pmol/min*g cells using Escherichia coli cells expressing the enzyme and 2880 pmol/min*mg protein with the purified histidine-tagged enzyme. Isobutene is a small, highly reactive molecule, used extensively as a platform chemical to manufacture a wide variety of products including fuel additives, rubbers, and speciality chemicals); Picrophilus torridus [Rossoni 2015]

Names used:
- see also EC 4.1.1.33; Saccharolobus solfataricus [Motoyama 2017]
- ATP:(R)-MVA 3-phosphotransferase; Thermoplasma acidophilum [Azami 2014]
- M3K; Picrophilus torridus, Thermoplasma acidophilum, Saccharolobus solfataricus [Rossoni 2015, Vinokur 2015, Motoyama 2019, Motoyama 2017, Oki 2019]
- mevalonate 3-kinase; Thermoplasma acidophilum [Motoyama 2019]
- mevalonate-3-kinase; Picrophilus torridus [Oki 2019]
- PtM3K; Picrophilus torridus [Oki 2019]
- PTO1356 (locus name); Picrophilus torridus [Rossoni 2015]
- Ta1305; Thermoplasma acidophilum [Motoyama 2019]
- Ta1305 (locus name); Thermoplasma acidophilum [Vinokur 2014, Azami 2014, Vinokur 2015]
- TacM3K; Thermoplasma acidophilum [Motoyama 2019]

References:
[Vinokur 2014] Vinokur, J.M.; Korman, T.P.; Cao, Z.; Bowie, J.U. Evidence of a novel mevalonate pathway in archaea (2014), Biochemistry, 53, 4161-4168.
[Azami 2014] Azami, Y.; Hattori, A.; Nishimura, H.; Kawaide, H.; Yoshimura, T.; Hemmi, H. (R)-Mevalonate 3-phosphate is an intermediate of the mevalonate pathway in Thermoplasma acidophilum (2014), J. Biol. Chem., 289, 15957-15967.
[Rossoni 2015] Rossoni, L.; Hall, S.J.; Eastham, G.; Licence, P.; Stephens, G. The putative mevalonate diphosphate decarboxylase from Picrophilus torridus is in reality a mevalonate-3-kinase with high potential for bioproduction of isobutene (2015), Appl. Environ. Microbiol., 81, 2625-2634.
[Vinokur 2015] Vinokur, J.M.; Korman, T.P.; Sawaya, M.R.; Collazo, M.; Cascio, D.; Bowie, J.U. Structural analysis of mevalonate-3-kinase provides insight into the mechanisms of isoprenoid pathway decarboxylases (2015), Protein Sci., 24, 212-220.
[Motoyama 2019] Motoyama, K.; Sobue, F.; Kawaide, H.; Yoshimura, T.; Hemmi, H. Conversion of mevalonate 3-kinase into 5-phosphomevalonate 3-kinase by single amino acid mutations (2019), Appl. Environ. Microbiol., 85, e00256-19 .
[Motoyama 2017] Motoyama, K.; Unno, H.; Hattori, A.; Takaoka, T.; Ishikita, H.; Kawaide, H.; Yoshimura, T.; Hemmi, H. A single amino acid mutation converts (R)-5-diphosphomevalonate decarboxylase into a kinase (2017), J. Biol. Chem., 292, 2457-2469 .
[Oki 2019] Oki, K.; Lee, F.S.; Mayo, S.L. Attempts to develop an enzyme converting DHIV to KIV (2019), Protein Eng. Des. Sel., 32, 261-270 .